Regulon: GlnR regulon
Organism: Streptococcus gordonii str. Challis substr. CH1
Source: RegPrecise 3
Regulator type: Transcription factor
Regulation mode: repressor
Size: 9 genes in 5 operons
Method: comparative genomics reconstruction; positions are relative to the first gene's start codon
Biological process: Nitrogen assimilation
Effector: Phosphorylated NtrB, signal histidine kinase
Regulator family: MerR
Regulator locus tag: SGO_0214
Regulog: GlnR - Streptococcaceae

Regulated operons:
Operon aliB
  Site: ATGTAATGTTTTCTGACAT at -173 (score 5.7)
  aliB (SGO_1715): ABC transporter substrate-binding lipoprotein-oligopeptide transport
Operon glnR-glnA
  Site: ATGTCAGAAAAAGTAACAT at -286 (score 5.5)
  glnR (SGO_0214): Nitrogen metabolism transcriptional regulator GlnR, MerR family
  glnA (SGO_0215): Glutamine synthetase type I (EC 6.3.1.2)
Operon citB-citZ-icd
  Site: ATGTCAGAAAATATAACGT at -99 (score 5.6)
  citB (SGO_1613): Aconitate hydratase (EC 4.2.1.3)
  citZ (SGO_1612): Citrate synthase (EC 2.3.3.1)
  icd (SGO_1611): Isocitrate dehydrogenase [NADP] (EC 1.1.1.42)
Operon gdhA
  Site: ATGTAATAAAATATAACAA at -35 (score 5.7)
  gdhA (SGO_0276): Glutamate dehydrogenase, NADP-specific (EC 1.4.1.4)
Operon glnP-glnQ
  Site: ATGTCATATAACCTAACAT at -91 (score 6)
  glnP (SGO_1037): Glutamine ABC transporter, permease and substrate-binding protein
  glnQ (SGO_1036): Glutamine ABC transporter, ATP-binding protein
